Data on one enzyme class from the literature (BRENDA) (part 2 of 7)

Substrates and products (continued):
- the lysine demethylase KDM4D specifically catalyzes the demethylation of H3K9me2/me3. KDM4D lysine demethylase is an RNA-binding protein, KDM4D-RNA interaction analysis, detailed overview. KDM4D has two non-canonical RNA binding domains. The N-terminal region of KDM4D (His-KDM4D1-350) binds RNA (isolated from HEK-293 cells) in vitro; Homo sapiens [Zoabi 2014]
- [chromodomain Y-like protein]-N6,N6,N6-trimethyl-L-lysine135 + 2-oxoglutarate + O2 -> ?; Homo sapiens [Ponnaluri 2009a]
- [Cockayne syndrome group B protein]-N6,N6,N6-trimethyl-L-lysine1054 + 2-oxoglutarate + O2 -> ?; Homo sapiens [Ponnaluri 2009a]
- [Cockayne syndrome group B protein]-N6,N6,N6-trimethyl-L-lysine170 + 2-oxoglutarate + O2 -> ?; Homo sapiens [Ponnaluri 2009a]
- [Cockayne syndrome group B protein]-N6,N6,N6-trimethyl-L-lysine297 + 2-oxoglutarate + O2 -> ?; Homo sapiens [Ponnaluri 2009a]
- [Cockayne syndrome group B protein]-N6,N6,N6-trimethyl-L-lysine448 + 2-oxoglutarate + O2 -> ?; Homo sapiens [Ponnaluri 2009a]
- [G9a protein]-N6,N6,N6-trimethyl-L-lysine185 + 2-oxoglutarate + O2 -> ? (a customer synthesized protein); Homo sapiens [Ponnaluri 2009a]
- [histone H3, A7H]-N6,N6,N6-trimethyl-L-lysine 9 + 2-oxoglutarate + O2 -> [histone H3, A7H]-N6,N6-dimethyl-L-lysine 9 + succinate + formaldehyde + CO2; Homo sapiens [Couture 2007]
- [histone H3, A7R]-N6,N6,N6-trimethyl-L-lysine 9 + 2-oxoglutarate + O2 -> [histone H3, A7R]-N6,N6-dimethyl-L-lysine 9 + succinate + formaldehyde + CO2; Homo sapiens [Couture 2007]
- [histone H3, G12P]-N6,N6,N6-trimethyl-L-lysine 9 + 2-oxoglutarate + O2 -> [histone H3, G12P]-N6,N6-dimethyl-L-lysine 9 + succinate + formaldehyde + CO2; Homo sapiens [Couture 2007]
- [histone H3]-N6,N6,N6-trimethyl-L-lysine 9 + 2-oxoglutarate + O2 -> [histone H3]-N6,N6-dimethyl-L-lysine 9 + succinate + formaldehyde + CO2 (substrate binding structure, overview); Homo sapiens [Chen 2007]
- [histone H3]-N6,N6-dimethyl-L-lysine 9 + 2-oxoglutarate + O2 -> [histone H3]-N6-methyl-L-lysine 9 + succinate + formaldehyde + CO2 (substrate binding structure, overview); Homo sapiens [Chen 2007]
- [histone H3]-N6,N6-dimethyl-L-lysine4 + 2 2-oxoglutarate + 2 O2 -> [histone H3]-L-lysine4 + 2 succinate + 2 formaldehyde + 2 CO2; Homo sapiens [Marmorstein 2009a]
- [histone H3]-N6,N6-dimethyl-L-lysine9 + 2 2-oxoglutarate + 2 O2 -> [histone H3]-L-lysine9 + 2 succinate + 2 formaldehyde + 2 CO2 (isozyme JMJD2A substrate binding structure, overview); Homo sapiens [Ponnaluri 2009a]
- [protein p53]-N6,N6-dimethyl-L-lysine370 + 2-oxoglutarate + O2 -> [protein p53]-L-lysine370 + succinate + formaldehyde + CO2; Homo sapiens [Marmorstein 2009a]
- [protein p53]-N6-methyl-L-lysine370 + 2-oxoglutarate + O2 -> [protein p53]-L-lysine370 + succinate + formaldehyde + CO2; Homo sapiens [Marmorstein 2009a]
- [widely interspaced zinc finger motifs protein]-N6,N6,N6-trimethyl-L-lysine305 + 2-oxoglutarate + O2 -> ?; Homo sapiens [Ponnaluri 2009a]
- ATKAARK(me3)-SAPATGGVKKPHRYRPG-GK(biotin) + 2-oxoglutarate + O2 -> ATKAARKSAPATGGVKKPHRYRPG-GK(biotin) + succinate + formaldehyde + CO2 (usage of immunodetection for assay quantification); Homo sapiens [Morera 2016]
- CDYL1-K135me3 + 2-oxoglutarate + O2 -> CDYL1-K135me2 + succinate + formaldehyde + CO2 (from chromodomain Y-like protein); Homo sapiens [Ponnaluri 2009b]
- CSB-K1054me3 + 2-oxoglutarate + O2 -> CSB-K1054me2 + succinate + formaldehyde + CO2 (CBS is the Cockayne syndrome group B protein); Homo sapiens [Ponnaluri 2009b]
- CSB-K170me3 + 2-oxoglutarate + O2 -> CSB-K170me2 + succinate + formaldehyde + CO2 (CBS is the Cockayne syndrome group B protein); Homo sapiens [Ponnaluri 2009b]
- CSB-K297me3 + 2-oxoglutarate + O2 -> CSB-K297me2 + succinate + formaldehyde + CO2 (CBS is the Cockayne syndrome group B protein); Homo sapiens [Ponnaluri 2009b]
- CSB-K448me3 + 2-oxoglutarate + O2 -> CSB-K448me2 + succinate + formaldehyde + CO2 (CBS is the Cockayne syndrome group B protein); Homo sapiens [Ponnaluri 2009b]
- G9a-K185me3 + 2-oxoglutarate + O2 -> G9a-K185me2 + succinate + formaldehyde + CO2; Homo sapiens [Ponnaluri 2009b]
- H31-15K9me3 + 2-oxoglutarate + O2 -> H31-15K9me2 + succinate + formaldehyde + CO2; Homo sapiens [Hancock 2017]
- H31-15K9me3 + 2-oxoglutarate + O2 -> H31-15K9me2 + succinate + formaldehyde + CO2 (a 15mer histone peptide substrate H31-15K9me3); Homo sapiens [Hancock 2017]
- histone H3 N6,N6-dimethyl-L-lysine9 + 2-oxoglutarate + O2 -> histone H3 N6-methyl-L-lysine9 + succinate + formaldehyde + CO2; Homo sapiens [Toyokawa 2011]
- WIZ-K305me3 + 2-oxoglutarate + O2 -> WIZ-K305me2 + succinate + formaldehyde + CO2 (from widely interspaced zinc finger motifs protein); Homo sapiens [Ponnaluri 2009b]

Cofactors:
- alteration of multiple H3 methylation marks by KDM4A at different oxygen concentrations, overview; Homo sapiens [Hancock 2017]
- FAD; Homo sapiens, Mus musculus [Marmorstein 2009a, Das 2013]

Metals and ions:
- structures reveal a lysyl-binding pocket in which substrates are bound in distinct bent conformations involving the Zn-binding site; Homo sapiens [Ng 2007b]
- Fe2+ (0.05 mM used in assay conditions); Homo sapiens [Zoabi 2014]
- Fe2+ (dependent on); Mus musculus [Jiang 2019]
- Fe2+ (dependent on, active site bound, required for activity); Homo sapiens [Bavetsias 2016]
- Fe2+ (required); Homo sapiens [Jang 2017, Marmorstein 2009b, Hillringhaus 2011b]
- Fe2+ (required for activity); Homo sapiens [Zoabi 2014, Li 2009]
- Fe2+ (required for catalysis); Homo sapiens [Hancock 2017, Ponnaluri 2009b]
- Fe2+ (required for catalytic activity); Drosophila melanogaster [Lloret-Llinares 2008]
- Fe2+ (required for catalytic activity. The coordination of Fe(II) involves residues H195, E197 and H223); Drosophila melanogaster [Lloret-Llinares 2008]
- Fe2+ (required, binding structure determination); Homo sapiens [Chen 2007]
- Fe2+ (the carboxylate side chain of Glu190 chelates Fe(II)); Homo sapiens [Couture 2007]
- Fe2+ (the mechanism for achieving methylation state selectivity involves the orientation of the substrate methyl groups towards a ferryl intermediate); Homo sapiens [Ng 2007b]
- Iron (the mechansim for achieving methylation state selectivity involves the orientation of the substrate methyl groups towards a ferryl intermediate); Homo sapiens [Ng 2007a]
- Zn2+ (comparison of the Zn(II)-binding site); Homo sapiens [Hillringhaus 2011b]
- Zn2+ (structure of Zn2+ binding sites of the isozymes, overview); Homo sapiens [Hillringhaus 2011a]

Activators (+):
- RNA interaction with KDM4D N-terminus is essential for KDM4D association with chromatin; Homo sapiens [Zoabi 2014]
- transient hyperglycemia induces recruitment of LSD1 to gene regulation sites/promoters; Mus musculus, Homo sapiens [Brasacchio 2009]
- ascorbate; Homo sapiens [Morera 2016, Ponnaluri 2009b]
- ascorbate (required); Homo sapiens [Li 2009]
- ascorbate (required for activity); Homo sapiens [Zoabi 2014]

Inhibitors (-):
- 4-biphenylalanine- and 3-phenyltyrosine-derived hydroxamic acids are inhibitors of the JumonjiC-domain-containing histone demethylase KDM4A, synthesis and chemical modifications on the lead structure and biochemical evaluation, structure-activity relationships, overview. For KDM4A inhibition, the best compounds are those bearing a biphenylalanine cap (both configurations) with an additional hydroxamic acid moiety, a C8 alkyl chain as spacer, and an N-alkylated warhead for the selectivity against hydroxamate-based histone deacetylases, HDACs, methyl 3-[hydroxy-[8-[[(1S)-2-(hydroxyamino)-2-oxo-1-[(4-phenylphenyl)methyl]ethyl]amino]-8-oxo-octanoyl]amino]propanoate and 3-[hydroxy-[8-[[(1R)-2-(hydroxyamino)-2-oxo-1-[(4-phenylphenyl)methyl]ethyl]amino]-8-oxo-octanoyl]amino]propanoic acid. Effect of inhibitors compounds methyl (2S)-2-[[7-[hydroxy-(3-methoxy-3-oxo-propyl)amino]-7-oxo-heptanoyl]amino]-3-(4-phenylphenyl)propanoate, 3-[hydroxy-[7-[[(1S)-2-methoxy-2-oxo-1-[(4-phenylphenyl)methyl]ethyl]amino]-7-oxo-heptanoyl]amino]propanoic acid, methyl (2S)-2-[[8-[hydroxy-(3-methoxy-3-oxo-propyl)amino]-8-oxo-octanoyl]amino]-3-(4-phenylphenyl)propanoate, and 3-[hydroxy-[8-[[(1S)-2-methoxy-2-oxo-1-[(4-phenylphenyl)methyl]ethyl]amino]-8-oxo-octanoyl]amino]propanoic acid on on cell proliferation of KYSE-150 and HL-60 cells. Cell-permeable derivatives clearly show a demethylase-inhibition-dependent antiproliferative effect against HL-60 human promyelocytic leukemia cells; Homo sapiens [Morera 2016]
- discovery and synthesis of N-substituted 4-(pyridin-2-yl)thiazole-2-amine derivatives and their subsequent optimization, guided by structure-based design, to give 8-(1H-pyrazol-3-yl)pyrido[3,4-d]pyrimidin-4(3H)-ones, a series of potent JmjC histone N-methyl lysine demethylase (KDM) inhibitors which bind to Fe(II) in the active site. Enzyme-inhibitor binding structure modeling based on structure PDB 3PDQ, and determination from crystal structure, structure-function relationships, overview. No activity with 3-(methylsulfonyl)-N-(4-(pyridin-3-yl)thiazol-2-yl)benzamide, and 4-(methylsulfonyl)-N-(4-(pyridin-3-yl)thiazol-2-yl)benzamide, poor inhibition by 8-((4-phenylpiperazin-1-yl)methyl)pyrido[3,4-d]pyrimidin-4(3H)-one; discovery and synthesis of N-substituted 4-(pyridin-2-yl)thiazole-2-amine derivatives and their subsequent optimization, guided by structure-based design, to give 8-(1H-pyrazol-3-yl)pyrido[3,4-d]pyrimidin-4(3H)-ones, a series of potent JmjC histone N-methyl lysine demethylase (KDM) inhibitors which bind to Fe(II) in the active site. Enzyme-inhibitor binding structure modeling based on structure PDB 3PDQ, and determination from crystal structure, structure-function relationships, overview. No activity with 8-chloropyrido[3,4-d]pyrimidin-4(3H)-one, 4-(pyridin-3-yl)thiazol-2-amine, 3-(methylsulfonyl)-N-(4-(pyridin-3-yl)thiazol-2-yl)benzamide, and 4-(methylsulfonyl)-N-(4-(pyridin-3-yl)thiazol-2-yl)benzamide, poor inhibition by 4-(pyridin-2-yl)thiazol-2-amine, 8-(piperidin-1-ylmethyl)pyrido[3,4-d]pyrimidin-4(3H)-one, and 8-((4-phenylpiperazin-1-yl)methyl)pyrido[3,4-d]pyrimidin-4(3H)-one; Homo sapiens [Bavetsias 2016]
- histone methyltransferase SUV39h deficiency changes the association between endogenous JMJD2b and various histone marks at chromocenters, overview. The level of full-length JMJD2b at chromocenters was reduced, corresponding to a global decrease in JMJD2b and H3K9me3; Mus musculus [Bartova 2011]
- pharmacological inhibition of Hsp90 promotes ubiquitin-dependent proteasomal degradation of KDM4B. Hsp90 inhibition promotes KDM4B degradation and alters the methylation of H3K9; Homo sapiens [Ipenberg 2013]
- structures of JMJD2A-Ni(II)-Zn(II) inhibitor complexes bound to tri-, di- and monomethyl forms of H3K9 and the trimethyl form of H3K36, overview; Homo sapiens [Ng 2007b]
- (R)-2-(1-(1-benzoylpiperidin-3-yl)-1H-1,2,3-triazol-4-yl)isonicotinic acid; Homo sapiens [Bavetsias 2016]
- (R)-2-hydroxyglutarate; Homo sapiens [Holowatyj 2013]
- (S)-2-hydroxyglutarate; Homo sapiens [Holowatyj 2013]
- 1-(3-(ethylsulfonyl)phenyl)-2-(4-(pyridin-2-yl)thiazol-2-yl)ethan-1-one; Homo sapiens [Bavetsias 2016]
- 1-(3-(methylsulfonyl)phenyl)-2-(4-(pyridin-2-yl)thiazol-2-yl)ethan-1-one; Homo sapiens [Bavetsias 2016]
- 1-(4-(methylsulfonyl)phenyl)-2-(4-(pyridin-2-yl)thiazol-2-yl)ethan-1-one; Homo sapiens [Bavetsias 2016]
- 1-phenyl-2-(4-(pyridin-2-yl)thiazol-2-yl)ethan-1-one; Homo sapiens [Bavetsias 2016]
- 2-(1-hydroxyvinyl)isonicotinic acid; Homo sapiens [Bavetsias 2016]
- 2-(2-((chroman-6-ylmethyl)amino)pyrimidin-4-yl)isonicotinic acid; Homo sapiens [Morera 2016]
- 2-(2-aminothiazol-4-yl)isonicotinamide (enzyme-bound structure determination, crystal structure, overview); Homo sapiens [Bavetsias 2016]
- 2-(2-aminothiazol-4-yl)isonicotinic acid (enzyme-bound structure determination, crystal structure, overview); Homo sapiens [Bavetsias 2016]
- 2-(2-benzamidothiazol-4-yl)isonicotinic acid; Homo sapiens [Bavetsias 2016]
- 2-(2-methylthiazol-4-yl)isonicotinic acid; Homo sapiens [Bavetsias 2016]
- 2-(thiazol-4-yl)isonicotinic acid; Homo sapiens [Bavetsias 2016]
- 3-((2-(pyridin-2-yl)-6-(1,2,4,5-tetrahydro-3H-benzo[d]azepin-3-yl)pyrimidin-4-yl)amino)propanoic acid; Homo sapiens [Bavetsias 2016]
- 3-(2-((2-aminoethyl)carbamoyl)pyridin-4-yl)benzoic acid; Homo sapiens [Bavetsias 2016]
- 3-(9-(dimethylamino)-N-hydroxynonanamido)propanoic acid; Homo sapiens [Morera 2016]
- 3-[hydroxy-[5-[[(1R)-2-(hydroxyamino)-2-oxo-1-[(4-phenylphenyl)methyl]ethyl]amino]-5-oxo-pentanoyl]amino]propanoic acid; Homo sapiens [Morera 2016]
- 3-[hydroxy-[5-[[(1S)-2-(hydroxyamino)-2-oxo-1-[(4-phenylphenyl)methyl]ethyl]amino]-5-oxo-pentanoyl]amino]propanoic acid; Homo sapiens [Morera 2016]
- 3-[hydroxy-[7-[[(1S)-2-methoxy-2-oxo-1-[(4-phenylphenyl)methyl]ethyl]amino]-7-oxo-heptanoyl]amino]propanoic acid; Homo sapiens [Morera 2016]
- 3-[hydroxy-[8-[[(1R)-2-(hydroxyamino)-2-oxo-1-[(4-phenylphenyl)methyl]ethyl]amino]-8-oxo-octanoyl]amino]propanoic acid; Homo sapiens [Morera 2016]
- 3-[hydroxy-[8-[[(1S)-2-(hydroxyamino)-2-oxo-1-[(4-phenylphenyl)methyl]ethyl]amino]-8-oxo-octanoyl]amino]propanoic acid; Homo sapiens [Morera 2016]
- 3-[hydroxy-[8-[[(1S)-2-methoxy-2-oxo-1-[(4-phenylphenyl)methyl]ethyl]amino]-8-oxo-octanoyl]amino]propanoic acid; Homo sapiens [Morera 2016]
- 4-((methyl((1-(4-oxo-3,4-dihydropyrido[3,4-d]pyrimidin-8-yl)-1H-pyrazol-4-yl)methyl)amino)methyl)benzonitrile; Homo sapiens [Bavetsias 2016]
- 4-((methyl(2-(1-(4-oxo-3,4-dihydropyrido[3,4-d]pyrimidin-8-yl)-1H-pyrazol-4-yl)ethyl)amino)methyl)benzonitrile; Homo sapiens [Bavetsias 2016]
- 4-(1-(2-(1-(4-oxo-3,4-dihydropyrido[3,4-d]pyrimidin-8-yl)-1H-pyrazol-4-yl)ethyl)piperidin-4-yl)benzonitrile; Homo sapiens [Bavetsias 2016]
- 4-(pyridin-2-yl)thiazol-2-amine (low inhibition activity); Homo sapiens [Bavetsias 2016]
- 4-(pyridin-3-yl)thiazol-2-amine (low inhibition activity); Homo sapiens [Bavetsias 2016]
- 5-(anilinomethyl)quinolin-8-ol; Homo sapiens [Holowatyj 2013]
- 5-tetrazolyl acetohydrazide; Homo sapiens [Morera 2016]
- 8-(((furan-2-ylmethyl)amino)methyl)pyrido[3,4-d]pyrimidin-4(3H)-one; Homo sapiens [Bavetsias 2016]
- 8-((4-(pyridin-2-yl)piperazin-1-yl)methyl)pyrido[3,4-d]pyrimidin-4(3H)-one; Homo sapiens [Bavetsias 2016]
- 8-((4-methylpiperazin-1-yl)methyl)pyrido[3,4-d]pyrimidin-4(3H)-one; Homo sapiens [Bavetsias 2016]
- 8-((4-phenylpiperazin-1-yl)methyl)pyrido[3,4-d]pyrimidin-4(3H)-one; Homo sapiens [Bavetsias 2016]
- 8-((benzylamino)methyl)pyrido[3,4-d]pyrimidin-4(3H)-one (enzyme-bound structure determination, crystal structure, overview); Homo sapiens [Bavetsias 2016]
- 8-((dimethylamino)methyl)pyrido[3,4-d]pyrimidin-4(3H)-one; Homo sapiens [Bavetsias 2016]
- 8-(1-methyl-1H-pyrazol-3-yl)pyrido[3,4-d]pyrimidin-4(3H)-one; Homo sapiens [Bavetsias 2016]
- 8-(1H-pyrazol-1-yl)pyrido[3,4-d]pyrimidin-4(3H)-one; Homo sapiens [Bavetsias 2016]
- 8-(1H-pyrazol-3-yl)pyrido[3,4-d]pyrimidin-4(3H)-one; Homo sapiens [Bavetsias 2016]
- 8-(2-aminothiazol-4-yl)pyrido[3,4-d]pyrimidin-4(3H)-one (enzyme-bound structure determination, crystal structure, overview); Homo sapiens [Bavetsias 2016]
- 8-(4-(((3,4-dichlorobenzyl)(methyl)amino)methyl)-1H-pyrazol-1-yl)pyrido[3,4-d]pyrimidin-4(3H)-one; Homo sapiens [Bavetsias 2016]
- 8-(4-((dimethylamino)methyl)-1H-pyrazol-1-yl)pyrido[3,4-d]pyrimidin-4(3H)-one; Homo sapiens [Bavetsias 2016]
- 8-(4-((methyl(4-(methylsulfonyl)benzyl)amino)methyl)-1H-pyrazol-1-yl)pyrido[3,4-d]pyrimidin-4(3H)-one; Homo sapiens [Bavetsias 2016]
- 8-(4-(2-((4-fluorobenzyl) (methyl)amino)ethyl)-1H-pyrazol-1-yl)pyrido[3,4-d]pyrimidin-4(3H)-one (enzyme-bound structure determination, crystal structure, overview); Homo sapiens [Bavetsias 2016]
- 8-(4-(2-(4-((5-cyclopropyl-1,2,4-oxadiazol-3-yl)methyl)piperidin-1-yl)ethyl)-1H-pyrazol-1-yl)pyrido[3,4-d]pyrimidin-4(3H)-one; Homo sapiens [Bavetsias 2016]
- 8-(4-(2-(4-(2,4-difluorophenyl)piperidin-1-yl)ethyl)-1H-pyrazol-1-yl)pyrido[3,4-d]pyrimidin-4(3H)-one; Homo sapiens [Bavetsias 2016]
- 8-(4-(2-(4-(2-chlorophenyl)piperidin-1-yl)ethyl)-1H-pyrazol-1-yl)pyrido[3,4-d]pyrimidin-4(3H)-one; Homo sapiens [Bavetsias 2016]
- 8-(4-(2-(4-(3,4-dichlorobenzyl)piperidin-1-yl)ethyl)-1H-pyrazol-1-yl)pyrido[3,4-d]pyrimidin-4(3H)-one; Homo sapiens [Bavetsias 2016]
- 8-(4-(2-(4-(3,5-dichlorophenyl)piperidin-1-yl)ethyl)-1H-pyrazol-1-yl)pyrido[3,4-d]pyrimidin-4(3H)-one; Homo sapiens [Morera 2016]
- 8-(4-(2-(4-(3,5-dichlorophenyl)piperidin-1-yl)ethyl)-1H-pyrazol-1-yl)pyrido[3,4-d]pyrimidin-4(3H)-one (enzyme-bound structure determination, crystal structure, overview; substitution from C4 of the pyrazole moiety allows access to the histone peptide substrate binding site, incorporation of a conformationally constrained 4-phenylpiperidine linker gives derivatives such as 8-(4-(2-(4-(3-chlorophenyl)piperidin-1-yl)ethyl)-1H-pyrazol-1-yl)pyrido[3,4-d]pyrimidin-4(3H)-one which demonstrates equipotent activity versus the KDM4 (JMJD2) and KDM5 (JARID1) subfamily demethylases, selectivity over representative exemplars of the KDM2, KDM3, and KDM6 subfamilies, and cellular permeability in the Caco-2 assay); Homo sapiens [Bavetsias 2016]
- 8-(4-(2-(4-(3,5-difluorophenyl)piperidin-1-yl)ethyl)-1H-pyrazol-1-yl)pyrido[3,4-d]pyrimidin-4(3H)-one; Homo sapiens [Bavetsias 2016]
- 8-(4-(2-(4-(3-(trifluoromethyl)phenyl)piperidin-1-yl)ethyl)-1H-pyrazol-1-yl)pyrido[3,4-d]pyrimidin-4(3H)-one; Homo sapiens [Bavetsias 2016]
- 8-(4-(2-(4-(3-chlorophenyl)piperidin-1-yl)ethyl)-1H-pyrazol-1-yl)pyrido[3,4-d]pyrimidin-4(3H)-one (substitution from C4 of the pyrazole moiety allows access to the histone peptide substrate binding site, incorporation of a conformationally constrained 4-phenylpiperidine linker gives derivatives such as 8-(4-(2-(4-(3-chlorophenyl)piperidin-1-yl)ethyl)-1H-pyrazol-1-yl)pyrido[3,4-d]pyrimidin-4(3H)-one which demonstrates equipotent activity versus the KDM4 (JMJD2) and KDM5 (JARID1) subfamily demethylases, selectivity over representative exemplars of the KDM2, KDM3, and KDM6 subfamilies, cellular permeability in the Caco-2 assay, and inhibition of H3K9Me3 and H3K4Me3 demethylation in a cell-based assay); Homo sapiens [Bavetsias 2016]
- 8-(4-(2-(4-(3-methoxybenzyl)piperidin-1-yl)ethyl)-1H-pyrazol-1-yl)pyrido[3,4-d]pyrimidin-4(3H)-one; Homo sapiens [Bavetsias 2016]
- 8-(4-(2-(4-(4-(methylsulfonyl)phenyl)piperidin-1-yl)ethyl)-1H-pyrazol-1-yl)pyrido[3,4-d]pyrimidin-4(3H)-one; Homo sapiens [Bavetsias 2016]
- 8-(4-(2-(4-(4-(trifluoromethyl)benzyl)piperidin-1-yl)ethyl)-1H-pyrazol-1-yl)pyrido[3,4-d]pyrimidin-4(3H)-one; Homo sapiens [Bavetsias 2016]
- 8-(4-(2-(4-(4-chlorobenzyl)piperidin-1-yl)ethyl)-1H-pyrazol-1-yl)pyrido[3,4-d]pyrimidin-4(3H)-one (enzyme-bound structure determination, crystal structure, overview); Homo sapiens [Bavetsias 2016]
- 8-(4-(2-(4-(4-chlorophenyl)piperidin-1-yl)ethyl)-1H-pyrazol-1-yl)pyrido[3,4-d]pyrimidin-4(3H)-one (enzyme-bound structure determination, crystal structure, overview); Homo sapiens [Bavetsias 2016]
- 8-(4-(2-(4-(4-fluorobenzyl)piperidin-1-yl)ethyl)-1H-pyrazol-1-yl)pyrido[3,4-d]pyrimidin-4(3H)-one; Homo sapiens [Bavetsias 2016]
- 8-(4-(2-(4-(4-fluorophenyl)piperidin-1-yl)ethyl)-1H-pyrazol-1-yl)pyrido[3,4-d]pyrimidin-4(3H)-one; Homo sapiens [Bavetsias 2016]
- 8-(4-(2-(4-(4-methoxyphenyl)piperidin-1-yl)ethyl)-1H-pyrazol-1-yl)pyrido[3,4-d]pyrimidin-4(3H)-one; Homo sapiens [Bavetsias 2016]
- 8-(4-(2-(4-(benzo[d][1,3]dioxol-5-ylmethyl)piperidin-1-yl)ethyl)-1H-pyrazol-1-yl)pyrido[3,4-d]pyrimidin-4(3H)-one; Homo sapiens [Bavetsias 2016]
- 8-(4-(2-(4-(pyridin-3-ylmethyl)piperidin-1-yl)ethyl)-1H-pyrazol-1-yl)pyrido[3,4-d]pyrimidin-4(3H)-one; Homo sapiens [Bavetsias 2016]
- 8-(4-(2-(4-(pyridin-4-yl)piperidin-1-yl)ethyl)-1H-pyrazol-1-yl)pyrido[3,4-d]pyrimidin-4(3H)-one; Homo sapiens [Bavetsias 2016]
- 8-(4-(2-(4-(thiophen-2-yl)piperidin-1-yl)ethyl)-1H-pyrazol-1-yl)pyrido[3,4-d]pyrimidin-4(3H)-one; Homo sapiens [Bavetsias 2016]
- 8-(4-(2-(4-benzylpiperidin-1-yl)ethyl)-1H-pyrazol-1-yl)pyrido[3,4-d]pyrimidin-4(3H)-one; Homo sapiens [Bavetsias 2016]
- 8-(4-(2-(4-phenylpiperidin-1-yl)ethyl)-1H-pyrazol-1-yl)pyrido[3,4-d]pyrimidin-4(3H)-one; Homo sapiens [Bavetsias 2016]
- 8-(4-(hydroxymethyl)-1H-pyrazol-1-yl)pyrido[3,4-d]pyrimidin-4(3H)-one; Homo sapiens [Bavetsias 2016]
- 8-(4-(piperidin-1-ylmethyl)-1H-pyrazol-1-yl)pyrido[3,4-d]pyrimidin-4(3H)-one; Homo sapiens [Bavetsias 2016]
- 8-(4-(pyrrolidin-1-ylmethyl)-1H-pyrazol-1-yl)pyrido[3,4-d]pyrimidin-4(3H)-one; Homo sapiens [Bavetsias 2016]
- 8-(hydroxyamino)-N-[(1S)-2-(hydroxyamino)-2-oxo-1-[(4-phenylphenyl)methyl]ethyl]-8-oxo-octanamide; Homo sapiens [Morera 2016]
- 8-(piperidin-1-ylmethyl)pyrido[3,4-d]pyrimidin-4(3H)-one; Homo sapiens [Bavetsias 2016]
- 8-(thiazol-4-yl)pyrido[3,4-d]pyrimidin-4(3H)-one (enzyme-bound structure determination, crystal structure, overview); Homo sapiens [Bavetsias 2016]
- 8-chloropyrido[3,4-d]pyrimidin-4(3H)-one; Homo sapiens [Bavetsias 2016]
- caffeic acid; Homo sapiens [Holowatyj 2013]
- caffeic acid (a KDM4C inhibitor, that preferentially abolishes tumor-initiating cells in an ALDHbri+-derived xenograft model in vivo); Homo sapiens [Yuan 2016]
- Co2+ (has an activating on multiple histone modifications at the global level. Cobalt ions significantly increase global histone H3K4me3, H3K9me2, H3K9me3, H3K27me3 and H3K36me3, as well as uH2A and uH2B and decreases acetylation at histone H4 (AcH4) in vivo. Cobalt ions increase H3K9me3 and H3K36me3 by inhibiting histone demethylation process in vivo. And cobalt ions directly inhibit demethylase activity of JMJD2A in vitro. Cobalt ions do not increase the level of uH2A in the in vitro histone ubiquitinating assay and inhibit histone-deubiquitinating enzyme activity in vitro); Homo sapiens [Li 2009]
- dimethyl 4-hydroxy-1H-pyrazole-3,5-dicarboxylate; Homo sapiens [Holowatyj 2013]
- EDTA; Homo sapiens [Ponnaluri 2009b]
- H2O2 (loss of KDM4A activity in hypoxia resulting in changes to global histone lysine methylation); Homo sapiens [Hancock 2017]
- lithium 2-(((furan-2-ylmethyl)amino)methyl)isonicotinate; Homo sapiens [Bavetsias 2016]
- lithium 2-((benzylamino)methyl)isonicotinate (enzyme-bound structure determination, crystal structure, overview); Homo sapiens [Bavetsias 2016]
- methyl (2S)-2-[[4-[3-(hydroxyamino)-3-oxo-propyl]benzoyl]amino]-3-(4-phenylphenyl)propanoate; Homo sapiens [Morera 2016]
- methyl (2S)-2-[[7-(hydroxyamino)-7-oxo-heptanoyl]amino]-3-(4-phenylphenyl)propanoate; Homo sapiens [Morera 2016]
- methyl (2S)-2-[[7-[hydroxy-(3-methoxy-3-oxo-propyl)amino]-7-oxo-heptanoyl]amino]-3-(4-phenylphenyl)propanoate; Homo sapiens [Morera 2016]
- methyl (2S)-2-[[8-[hydroxy-(3-methoxy-3-oxo-propyl)amino]-8-oxo-octanoyl]amino]-3-(4-phenylphenyl)propanoate; Homo sapiens [Morera 2016]
- methyl (S)-3-(2'-chloro-6-hydroxy-[1,1'-biphenyl]-3-yl)-2-(8-(hydroxyamino)-8-oxooctanamido)propanoate; Homo sapiens [Morera 2016]
- methyl (S)-3-(3'-cyano-6-hydroxy-[1,1'-biphenyl]-3-yl)-2-(8-(hydroxyamino)-8-oxooctanamido)propanoate; Homo sapiens [Morera 2016]
- methyl (S)-3-(3'-fluoro-6-hydroxy-[1,1'-biphenyl]-3-yl)-2-(8-(hydroxyamino)-8-oxooctanamido)propanoate; Homo sapiens [Morera 2016]
- methyl (S)-3-(4'-chloro-6-hydroxy-[1,1'-biphenyl]-3-yl)-2-(8-(hydroxyamino)-8-oxooctanamido)propanoate; Homo sapiens [Morera 2016]
- methyl (S)-3-(4'-cyano-6-hydroxy-[1,1'-biphenyl]-3-yl)-2-(8-(hydroxyamino)-8-oxooctanamido)propanoate; Homo sapiens [Morera 2016]
- methyl (S)-3-(4'-fluoro-6-hydroxy-[1,1'-biphenyl]-3-yl)-2-(8-(hydroxyamino)-8-oxooctanamido)propanoate; Homo sapiens [Morera 2016]
- methyl (S)-3-(6-hydroxy-[1,1'-biphenyl]-3-yl)-2-(8-(hydroxyamino)-8-oxooctanamido)propanoate; Homo sapiens [Morera 2016]
- methyl (S)-3-([1,1'-biphenyl]-4-yl)-2-(8-(hydroxyamino)-8-oxooctanamido)propanoate; Homo sapiens [Morera 2016]
- methyl 3-(3'-chloro-6-hydroxy-[1,1'-biphenyl]-3-yl)-2-(8-(hydroxyamino)-8-oxooctanamido)propanoate; Homo sapiens [Morera 2016]
- methyl 3-[hydroxy-[8-[[(1S)-2-(hydroxyamino)-2-oxo-1-[(4-phenylphenyl)methyl]ethyl]amino]-8-oxo-octanoyl]amino]propanoate; Homo sapiens [Morera 2016]
- methylstat; Homo sapiens [Holowatyj 2013]
- N-[(1S)-2-(hydroxyamino)-2-oxo-1-[(4-phenylphenyl)methyl]ethyl]heptanamide; Homo sapiens [Morera 2016]
- N-oxalylglycine; Homo sapiens [Chen 2007, Holowatyj 2013]
- N-oxalylglycine (NOG, a nonreactive 2-oxoglutarate analogue); Homo sapiens [Marmorstein 2009b]
- N1-((3'-chloro-6-methoxy-[1,1'-biphenyl]-3-yl)methyl)-N8-hydroxyoctanediamide; Homo sapiens [Morera 2016]
- N1-(2-(3'-chloro-6-hydroxy-[1,1'-biphenyl]-3-yl)ethyl)-N8-hydroxyoctanediamide; Homo sapiens [Morera 2016]
- N1-(2-(3'-chloro-6-methoxy-[1,1'-biphenyl]-3-yl)ethyl)-N8-hydroxyoctanediamide; Homo sapiens [Morera 2016]
- NCDM-32; Homo sapiens [Holowatyj 2013]
- Ni2+; Homo sapiens [Ng 2007b]
- Ni2+ (substitutes for Fe(II) and inhibits the hydroxylation reaction); Homo sapiens [Marmorstein 2009b]
- Peptide inhibitor (a suicide inhibitor consisting of a 21 residue histone H3 peptide in which K4 is modified by an Nmethylpropargyl group. Interactions with the inhibitor include hydrogen bonds to its R2 and Q5 side chains and a salt bridge interaction between the alpha-amine of A1 and Asp555 in LSD1, binding structure, overview); Homo sapiens [Marmorstein 2009a]
- pyrido[3,4-d]pyrimidin-4(3H)-one; Homo sapiens [Bavetsias 2016]
- SW55 (a hydroxamate-based histone deacetylase (HDAC) inhibitor, slight inhibition); Homo sapiens [Morera 2016]
- tert-butyl (2S)-2-[[8-(hydroxyamino)-8-oxo-octanoyl]amino]-3-(4-phenylphenyl)propanoate; Homo sapiens [Morera 2016]
- tert-butyl (2S)-2-[[8-(hydroxyamino)-8-oxo-octanoyl]amino]-3-phenyl-propanoate; Homo sapiens [Morera 2016]
- tert-butyl benzo[b]tellurophen-2-ylmethylcarbamate (shows KDM4 specific inhibitory activity in cervical cancer HeLa cells. The compound also induces cell death in cervical and colon cancer but not in normal cells); Homo sapiens [Kim 2019]
- Zn2+; Homo sapiens [Ng 2007b]

Enzyme: EC 1.14.11.66: [histone H3]-trimethyl-L-lysine9 demethylase.

References:
[Ng 2007a] Ng, S.S.; Kavanagh, K.L.; McDonough, M.A.; Butler, D.; Pilka, E.S.; Lienard, B.M.; Bray, J.E.; Savitsky, P.; Gileadi, O.; von Delft, F.; Rose, N.R.; Offer, J.; Scheinost, J.C.; Borowski, T.; Sundstrom, M.; Schofield, C.J.; Oppermann, U. Crystal structures of histone demethylase JMJD2A reveal basis for substrate specificity (2007), Nature, 448, 87-91.
[Ponnaluri 2009a] Ponnaluri, V.; Vavilala, D.; Putty, S.; Gutheil, W.; Mukherji, M. Identification of non-histone substrates for JMJD2A-C histone demethylases (2009), Biochem. Biophys. Res. Commun., 390, 280-284.
[Marmorstein 2009a] Marmorstein, R.; Trievel, R.C. Histone modifying enzymes: structures, mechanisms, and specificities (2009), Biochim. Biophys. Acta, 1789, 58-68.
[Brasacchio 2009] Brasacchio, D.; Okabe, J.; Tikellis, C.; Balcerczyk, A.; George, P.; Baker, E.K.; Calkin, A.C.; Brownlee, M.; Cooper, M.E.; El-Osta, A. Hyperglycemia induces a dynamic cooperativity of histone methylase and demethylase enzymes associated with gene-activating epigenetic marks that coexist on the lysine tail (2009), Diabetes, 58, 1229-1236.
[Bartova 2011] Bartova, E.; Stixova, L.; Galiova, G.; Harni?arova Horakova, A.; Legartova, S.; Kozubek, S. Mutant genetic background affects the functional rearrangement and kinetic properties of JMJD2b histone demethylase (2011), J. Mol. Biol., 405, 679-695.
[Toyokawa 2011] Toyokawa, G.; Cho, H.; Iwai, Y.; Yoshimatsu, M.; Takawa, M.; Hayami, S.; Maejima, K.; Shimizu, N.; Tanaka, H.; Tsunoda, T.; Field, H.; Kelly, J.; Neal, D.; Ponder, B.; Maehara, Y.; Nakamura, Y.; Hamamoto, R. The histone demethylase JMJD2B plays an essential role in human carcinogenesis through positive regulation of cyclin-dependent kinase 6 (2011), Cancer Prev. Res. (Phila), 4, 2051-2061.
[Hillringhaus 2011a] Hillringhaus, L.; Yue, W.W.; Rose, N.R.; Ng, S.S.; Gileadi, C.; Loenarz, C.; Bello, S.H.; Bray, J.E.; Schofield, C.J.; Oppermann, U. Structural and evolutionary basis for the dual substrate selectivity of human KDM4 histone demethylase family (2011), J. Biol. Chem., 286, 41616-41625.
[Ipenberg 2013] Ipenberg, I.; Guttmann-Raviv, N.; Khoury, H.P.; Kupershmit, I.; Ayoub, N. Heat shock protein 90 (Hsp90) selectively regulates the stability of KDM4B/JMJD2B histone demethylase (2013), J. Biol. Chem., 288, 14681-14687.
[Hancock 2017] Hancock, R.L.; Masson, N.; Dunne, K.; Flashman, E.; Kawamura, A. The activity of JmjC histone lysine demethylase KDM4A is highly sensitive to oxygen concentrations (2017), ACS Chem. Biol., 12, 1011-1019 .
[Morera 2016] Morera, L.; Roatsch, M.; Fuerst, M.C.; Hoffmann, I.; Senger, J.; Hau, M.; Franz, H.; Schuele, R.; Heinrich, M.R.; Jung, M. 4-biphenylalanine- and 3-phenyltyrosine-derived hydroxamic acids as inhibitors of the JumonjiC-domain-containing histone demethylase KDM4A (2016), ChemMedChem, 11, 2063-2083 .
[Bavetsias 2016] Bavetsias, V.; Lanigan, R.M.; Ruda, G.F.; Atrash, B.; McLaughlin, M.G.; Tumber, A.; Mok, N.Y.; Le Bihan, Y.V.; Dempster, S.; Boxall, K.J.; Jeganathan, F.; Hatch, S.B.; Savitsky, P.; Velupillai, S.; Krojer, T.; England, K.S.; Sejberg, J.; Thai, C.; Donovan, A.; Pal, A.; Scozzafava, G.; Bennett, J.M.; Kawamu, A. 8-Substituted pyrido[3,4-d]pyrimidin-4(3H)-one derivatives as potent, cell permeable, KDM4 (JMJD2) and KDM5 (JARID1) histone lysine demethylase inhibitors (2016), J. Med. Chem., 59, 1388-1409 .
[Yuan 2016] Yuan, X.; Kong, J.; Ma, Z.; Li, N.; Jia, R.; Liu, Y.; Zhou, F.; Zhan, Q.; Liu, G.; Gao, S. KDM4C, a H3K9me3 histone demethylase, is involved in the maintenance of human ESCC-initiating cells by epigenetically enhancing SOX2 expression (2016), Neoplasia, 18, 594-609 .
[Zoabi 2014] Zoabi, M.; Nadar-Ponniah, P.T.; Khoury-Haddad, H.; Usaj, M.; Budowski-Tal, I.; Haran, T.; Henn, A.; Mandel-Gutfreund, Y.; Ayoub, N. RNA-dependent chromatin localization of KDM4D lysine demethylase promotes H3K9me3 demethylation (2014), Nucleic Acids Res., 42, 13026-13038 .
[Jang 2017] Jang, M.K.; Kim, J.H.; Jung, M.H. Histone H3K9 demethylase JMJD2B activates adipogenesis by regulating H3K9 methylation on PPARgamma and C/EBPalpha during adipogenesis (2017), PLoS ONE, 12, e0168185 .
[Ponnaluri 2009b] Ponnaluri, V.; Vavilala, D.; Putty, S.; Gutheil, W.; Mukherji, M. Identification of non-histone substrates for JMJD2A-C histone demethylases (2009), Biochem. Biophys. Res. Commun., 390, 280-284 .
[Marmorstein 2009b] Marmorstein, R.; Trievel, R.C. Histone modifying enzymes structures, mechanisms, and specificities (2009), Biochim. Biophys. Acta, 1789, 58-68 .
[Li 2009] Li, Q.; Ke, Q.; Costa, M. Alterations of histone modifications by cobalt compounds (2009), Carcinogenesis, 30, 1243-1251 .
[Hillringhaus 2011b] Hillringhaus, L.; Yue, W.W.; Rose, N.R.; Ng, S.S.; Gileadi, C.; Loenarz, C.; Bello, S.H.; Bray, J.E.; Schofield, C.J.; Oppermann, U. Structural and evolutionary basis for the dual substrate selectivity of human KDM4 histone demethylase family (2011), J. Biol. Chem., 286, 41616-41625 .
[Couture 2007] Couture, J.; Collazo, E.; Ortiz-Tello, P.A.; Brunzelle, J.S.; Trievel, R.C. Specificity and mechanism of JMJD2A, a trimethyllysine-specific histone demethylase (2007), Nat. Struct. Mol. Biol., 14, 689-695 .
[Ng 2007b] Ng, S.S.; Kavanagh, K.L.; McDonough, M.A.; Butler, D.; Pilka, E.S.; Lienard, B.M.; Bray, J.E.; Savitsky, P.; Gileadi, O.; von Delft, F.; Rose, N.R.; Offer, J.; Scheinost, J.C.; Borowski, T.; Sundstrom, M.; Schofield, C.J.; Oppermann, U. Crystal structures of histone demethylase JMJD2A reveal basis for substrate specificity (2007), Nature, 448, 87-91 .
[Das 2013] Das, N.D.; Choi, M.R.; Jung, K.H.; Park, J.H.; Lee, H.T.; Das, A.; Kim, S.H.; Chai, Y.G. Functional analysis of histone demethylase Jmjd2b on lipopolysaccharide-treated murine neural stem cells (NSCs) (2013), Neurotox. Res., 23, 154-165 .
[Lloret-Llinares 2008] Lloret-Llinares, M.; Carre, C.; Vaquero, A.; de Olano, N.; Azorin, F. Characterization of Drosophila melanogaster JmjC+N histone demethylases (2008), Nucleic Acids Res., 36, 2852-2863 .
[Chen 2007] Chen, Z.; Zang, J.; Kappler, J.; Hong, X.; Crawford, F.; Wang, Q.; Lan, F.; Jiang, C.; Whetstine, J.; Dai, S.; Hansen, K.; Shi, Y.; Zhang, G. Structural basis of the recognition of a methylated histone tail by JMJD2A (2007), Proc. Natl. Acad. Sci. USA, 104, 10818-10823 .
[Holowatyj 2013] Holowatyj, A.; Yang, Z. The role of histone demethylase GASC1 in cancer and its therapeutic potential (2013), Curr. Cancer. Ther. Rev., 9, 78-85 .
[Jiang 2019] Jiang, Y.; Li, C.; Wu, Q.; An, P.; Huang, L.; Wang, J.; Chen, C.; Chen, X.; Zhang, F.; Ma, L.; Liu, S.; He, H.; Xie, S.; Sun, Y.; Liu, H.; Zhan, Y.; Tao, Y.; Liu, Z.; Sun, X.; Hu, Y.; Wang, Q.; Ye, D.; Zhang, J.; Zou, S.; Wang, Y.; Wei, G.; Liu, Y.; Shi, Y.; Eugene Chin, Y.; Hao, Y.; Wang, F.; Zhang, X. Iron-dependent histone 3 lysine 9 demethylation controls B cell proliferation and humoral immune responses (2019), Nat. Commun., 10, 2935 .
[Kim 2019] Kim, Y.; Lee, D.; Choi, Y.; Jeong, J.; Kwon, S. Benzo[b]tellurophenes as a potential histone H3 lysine 9 demethylase (KDM4) inhibitor (2019), Int. J. Mol. Sci., 20, 5098 .